MNXR202364: reaction in the MetaNetX namespace

Reaction: a fatty acid + N-acyl-1-O-(1Z-alkenyl)-sn-glycero-3-phosphoethanolamine = N-acyl-1-O-(1Z-alkenyl)-2-acyl-sn-glycero-3-phosphoethanolamine + H2O
Not balanced or not checked.
Compounds:
- a fatty acid (MNXM1371144; chebi:28868), CO2*, charge -1, SMILES [*]C(=O)[O-]
- N-acyl-1-O-(1Z-alkenyl)-sn-glycero-3-phosphoethanolamine (MNXM742347; chebi:140403), C8H13NO7P*2, charge -1, SMILES [*]/C=C\OC[C@@H](O)COP(=O)([O-])OCCNC([*])=O
- N-acyl-1-O-(1Z-alkenyl)-2-acyl-sn-glycero-3-phosphoethanolamine (MNXM742351; chebi:140451), C9H12NO8P*3, charge -1, SMILES [*]/C=C\OC[C@H](COP(=O)([O-])OCCNC([*])=O)OC([*])=O
- H2O (WATER; mnx:WATER), H2O, charge 0, SMILES [H]O[H]

The same reaction in each source database:
- Rhea 75911: N-acyl-1-O-(1Z-alkenyl)-2-acyl-sn-glycero-3-phosphoethanolamine + H2O = N-acyl-1-O-(1Z-alkenyl)-sn-glycero-3-phosphoethanolamine + a fatty acid + H(+)
